11beta,17alpha,21-Trihydroxypregnenolone
KEGG compound C05489

Properties
- Formula: C21H32O5
- Exact mass: 364.2250
- Mol weight: 364.47

Reactions
- Cortisol + H+ + NADH <=> 11beta,17alpha,21-Trihydroxypregnenolone + NAD+ (R02840, EC 1.1.1.145, 5.3.3.1)
- 17alpha,21-Dihydroxypregnenolone + 2 Reduced ferredoxin + Oxygen + 2 H+ <=> 11beta,17alpha,21-Trihydroxypregnenolone + 2 Oxidized ferredoxin + H2O (R04850, EC 1.14.15.4)

Pathways
- Steroid hormone biosynthesis (map00140)

Classification
- Lipids > ST  Sterol lipids > ST02 Steroids > ST0203 C21 steroids (gluco/mineralocorticoids, progestogins) and derivatives

Cross-references
- PubChem: 7848
- ChEBI: 171954 27783
- LIPIDMAPS: LMST02030166
- NIKKAJI: J2.756.014H
